Kinetic measurements of one enzymatic reaction
Bos taurus: acetyl-CoA C-acyltransferase (EC 2.3.1.16), ACAA2 (Q3T0R7). Source: An acyl-coenzyme A chain length dependent assay for 3-oxoacyl-coenzyme A thiolases employing acetyldithio-coenzyme A (PMID 2048733).
  - forward direction; tissue liver; concentration(Acetyldithio-CoA) 0.0002 M, concentration(Octanoyl-CoA) 2.4e-05 to 0.000151 M, Vmax 2.167e-07 mol s^-1 g^-1
Sus scrofa: acetyl-CoA C-acyltransferase (EC 2.3.1.16), LCTHIO (Q9TUF6). Source: An acyl-coenzyme A chain length dependent assay for 3-oxoacyl-coenzyme A thiolases employing acetyldithio-coenzyme A (PMID 2048733).
  - forward direction; tissue heart; rate law Michaelis-Menten; pH 8.5, 25 °C; concentration(Acetyldithio-CoA) 0.0002 M, Vmax 7.333e-05 ± 1.333e-05 mol s^-1 g^-1, Km(Octanoyl-CoA) 2.5e-05 ± 1.4e-05 M, concentration(Octanoyl-CoA) 2.4e-05 to 0.000151 M
  - forward direction; tissue heart; rate law Michaelis-Menten; pH 8.5, 25 °C; Vmax 7.833e-07 ± 1.667e-08 mol s^-1 g^-1, concentration(Acetyldithio-CoA) 0.0002 M, concentration(Octanoyl-CoA) 2.4e-05 to 0.000151 M, Km(Octanoyl-CoA) 2.49e-05 ± 1.2e-06 M

Reaction: Octanoyl-CoA + Acetyldithio-CoA <-> Coenzyme A + 3-Oxodecanoyldithio-CoA (SABIO-RK)
MetaNetX Reaction: MNXR131351